RHEA:85567: (E)-thiourocanate (thione form) + H2O = 3-(5-oxo-2-sulfanylideneimidazolidin-4-yl)propanoate

Left side:
- (E)-thiourocanate (thione form) [(E)-thiourocanate thione form]: CHEBI:229689; formula C6H5N2O2S, charge -1; SMILES O=C([O-])/C=C/c1c[nH]c(=S)[nH]1
- H2O [water]: CHEBI:15377; formula H2O, charge 0; SMILES O
Right side:
- 3-(5-oxo-2-sulfanylideneimidazolidin-4-yl)propanoate: CHEBI:233560; formula C6H7N2O3S, charge -1; SMILES O=C([O-])CCC1NC(=S)NC1=O
Reaction SMILES (left to right): O=C([O-])/C=C/C1=CNC(=S)N1.[H]O[H]>>O=C([O-])CCC1NC(=S)NC1=O
Status: approved, chemically balanced.

Enzymes curated in Swiss-Prot (2 proteins, 2 organisms):
- Burkholderia sp. (strain HME13): ertB, Thiourocanate hydratase (P0DY09; physiological direction left-to-right; experimental; PMID:31725161)
- Paenibacillus sp. (strain Soil724D2): ASG85_10330, Thiourocanate hydratase (A0A0Q9KFZ4; physiological direction left-to-right; experimental; PMID:33544568)

Literature: PMID:31725161, PMID:33544568
